Molecular Mechanisms Involving the Sonic Hedgehog Pathway in Lung Cancer Therapy: Recent Advances
Molecular Mechanisms Involving the Sonic Hedgehog Pathway in Lung Cancer Therapy: Recent Advances. Chao Ma, et al. Front Oncol. 2022;12:729088. PMC9010822, F4

The HH pathway interacts with other oncogenes or tumor suppressors in patients with HH-dependent lung cancer. The interactome in the center was obtained through the STRING database.

Candidate Homo sapiens genes, from OCR of the figure and alias matching: TUSC3, GATA6, TMEM107, TCTN3, HHIP, LZTFL1, HCFC1R1, KRAS, SHH, SMO, STK11, SCUBE2, PTCH2, PTCH1, SAV1, HHAT, SUFU, DISP1
